Candidate Homo sapiens genes, from OCR of the figure and alias matching: EGF, RHO, ILK, STAT3

Caption: HMG-R inhibitors block the conversion of 3-HMG-CoA to mevalonate, preventing the formation of Farnesyl-PP and Geranylgeranyl-PP and subsequently, prenylation of Ras, Raf, Rho and lamin B. HMG-R inhibitors also block cholesterol, thereby disrupting Cav-1 associated signaling and lipid bodies. COX-2 activates β-Catenin, AKT and subsequently STAT3 and NFκB. STAT3, β-Catenin and NFκB then translocate to the nucleus and transcribe genes involved in survival and proliferation. COX-2 also promotes lipid body formation.Abbreviations: NFκB: nuclear factor κB; Cyc D1: Cyclin D1; B-Cat: β-catenin; ERK: extracellular regulated kinase; AKT: also known as protein kinase B (PKB); STAT3: signal trandsducer and activator of transcription; Cav-1: caveolin-1; EGFR: epidermal growth factor receptor; IGFR: insulin growth factor receptor; TM: transmembrane protein; LB: lipid bodies; PL: phospho lipids; AA: arachidonic acid; COX-2: cyclooxygenase 2; VEGF: vascular endothelial growth factor; iNOS: inducible nitric oxide synthase; ilk: integrin linked kinase; ROCK: Rho kinase: MEK: MAP kinase.
Paper: Multi-Target Approaches in Colon Cancer Chemoprevention Based on Systems Biology of Tumor Cell-Signaling. Suresh Guruswamy, et al. Gene Regul Syst Bio. 2008;2:163-176. PMC2745153, Figure 2
Pathway figure: Multi-Target Approaches in Colon Cancer Chemoprevention Based on Systems Biology of Tumor Cell-Signaling
